MNXR153383: DNA (cytosine-5-)-methyltransferase

Reaction: S-adenosyl-L-homocysteine + H(+) + a 5-methylcytosine in DNA = S-adenosyl-L-methionine + a cytosine in DNA
Mass and charge balanced.
EC numbers: 2.1.1.37 (DNA (cytosine-5-)-methyltransferase)

The same reaction in each source database:
- MetaCyc DNA-CYTOSINE-5--METHYLTRANSFERASE-RXN: S-adenosyl-L-methionine + a cytosine in DNA => a 5-methylcytosine in DNA + S-adenosyl-L-homocysteine + H+
